# SoxR regulon

Organism: Sulfitobacter sp. EE-36
Source: RegPrecise 3
Regulator type: Transcription factor
Regulation mode: activator (repressor)
Size: 2 genes in 2 operons
Method: comparative genomics reconstruction; positions are relative to the first gene's start codon

Regulated operons:
Operon PF00903
  Site: ACCTAAACTTAGGTTTAGAA at -69 (score 6)
  PF00903 (EE36_04108): Glyoxalase/bleomycin resistance protein/dioxygenase
Operon soxR
  Site: TTCTAAACCTAAGTTTAGGT at -38 (score 6)
  soxR (EE36_04103): Redox-sensitive transcriptional activator, MerR family

Biological process: Superoxide stress response
Effector: Paraquat
Regulator family: MerR
Regulator locus tag: EE36_04103
Regulog: SoxR - Rhodobacterales
